Target: CCNT2
Organism: Homo sapiens
Identifier: O60583
Protein name: Cyclin-T2

Regulation collected from pathway and interaction resources:
CDK9 (Cyclin-dependent kinase 9) acts on CCNT2 [HINT, HPRD, IntAct, Lit-BM-17, PhosphoPoint, SPIKE; PMID 10465067, 16331689, 18566585, 21729782, 32707033, 33961781, 35271311, 9499409, 11282025, 17643375, 23455922, 23602568, 26186194]
IRF1 (Interferon regulatory factor 1) activates CCNT2 [SPIKE; PMID 19129219]
PKN1 (Serine/threonine-protein kinase N1) acts on CCNT2 [HPRD, Lit-BM-17, PhosphoPoint, SPIKE; PMID 16331689]
FOXP3 (Forkhead box protein P3) regulates transcription of CCNT2 [HTRIdb; PMID 20554955]
hsa-miR-142-3p targets the mRNA of CCNT2 [miRTarBase; PMID 22493297]
hsa-miR-29a-3p targets the mRNA of CCNT2 [miRTarBase; PMID 22493297]
Binding partners, no direction known: HEXIM1 [HINT, HPRD, Lit-BM-17, SPIKE; PMID 12832472, 33961781, 26186194]; PRKDC [SPIKE; PMID 21214942]

Intercellular roles and location: intracellular